Naip1 (MGI:MGI:1298223)
GO-CAM causal activity model. Organism: Mus musculus.

Annotated activities:
- Naip1 acts causally upstream of or within negative regulation of apoptotic process [mutant phenotype: PMID 17901126]
- Naip1 acts causally upstream of or within cellular response to estrogen stimulus (occurs in epithelial cell; occurs in uterus) [mutant phenotype: PMID 17901126]